One subsystem of OptFlux repository model Nmb_iTM560, a genome-scale metabolic model of an organism that the file does not name: 5 reactions and 8 genes.
The model file names no subsystems; reactions are grouped by the subsystem or pathway that their identifiers have in BiGG, VMH, KEGG or MetaCyc, so a group may be only a fragment of its pathway.

reaction | equation | compartment | EC | gene rule | PMID
Alanyl aminopeptidase (cys-gly) | Cys Gly C5H10N2O3S + H2O + 1e-07 zn2 -> L-Cysteine + Glycine | cytosol | 3.4.11.1, 3.4.11.2, 3.4.11.23 | NMB1416 | -
Phosphoadenylyl-sulfate reductase (thioredoxin) | 3'-Phosphoadenylyl sulfate + Reduced thioredoxin <-> 2 H+ + Adenosine 3',5'-bisphosphate + Sulfite + Oxidized thioredoxin | cytosol | 1.8.4.8 | NMB1155 or NMB1193 | -
Sulfate adenyltransferase | ATP C10H12N5O13P3 + GTP C10H12N5O14P3 + H2O + Sulfate -> Adenosine 5'-phosphosulfate + GDP C10H12N5O11P2 + Phosphate + Diphosphate | cytosol | 2.7.7.4 | NMB1191 and (NMB1154 or NMB1192) | -
Serine O-acetyltransferase | Acetyl-CoA + L-Serine <-> O-Acetyl-L-serine + Coenzyme A | cytosol | 2.3.1.30 | NMB0560 | -
Cysteine synthase | O-Acetyl-L-serine + Hydrogen sulfide + 1e-07 Pyridoxal 5'-phosphate -> Acetate + L-Cysteine + H+ | cytosol | 2.5.1.47, 2.5.1.65 | NMB0763 | -

Subsystem: Cysteine Metabolism